Aquaporin-mediated transport

Organism: Homo sapiens
Source: Reactome R-HSA-445717; GO: water transport (GO:0006833)

Part of: Transport of small molecules
Child pathways:
- Transport of glycerol from adipocytes to the liver by Aquaporins
- Passive transport by Aquaporins
- Vasopressin regulates renal water homeostasis via Aquaporins

Aquaporins (AQP's) are six-pass transmembrane proteins that form channels in membranes. Each monomer contains a central channel formed in part by two asparagine-proline-alanine motifs (NPA boxes) that confer selectivity for water and/or solutes. The monomers assemble into tetramers. During passive transport by Aquaporins most aquaporins (i.e. AQP0/MIP, AQP1, AQP2, AQP3, AQP4, AQP5, AQP7, AQP8, AQP9, AQP10) transport water into and out of cells according to the osmotic gradient across the membrane. Four aquaporins (the aquaglyceroporins AQP3, AQP7, AQP9, AQP10) conduct glycerol, three aquaporins (AQP7, AQP9, AQP10) conduct urea, and one aquaporin (AQP6) conducts anions, especially nitrate. AQP8 also conducts ammonia in addition to water.
AQP11 and AQP12, classified as group III aquaporins, were identified as a result of the genome sequencing project and are characterized by having variations in the first NPA box when compared to more traditional aquaporins. Additionally, a conserved cysteine residue is present about 9 amino acids downstream from the second NPA box and this cysteine is considered indicative of group III aquaporins. Purified AQP11 incorporated into liposomes showed water transport. Knockout mice lacking AQP11 had fatal cyst formation in the proximal tubule of the kidney. Exogenously expressed AQP12 showed intracellular localization. AQP12 is expressed exclusively in pancreatic acinar cells.
Aquaporins are important in fluid and solute transport in various tissues. During Transport of glycerol from adipocytes to the liver by Aquaporins, glycerol generated by triglyceride hydrolysis is exported from adipocytes by AQP7 and is imported into liver cells via AQP9. AQP1 plays a role in forming cerebrospinal fluid and AQP1, AQP4, and AQP9 appear to be important in maintaining fluid balance in the brain. AQP0, AQP1, AQP3, AQP4, AQP8, AQP9, and AQP11 play roles in the physiology of the hepatobiliary tract.
In the kidney, water and solutes are passed out of the bloodstream and into the proximal tubule via the slit-like structure formed by nephrin in the glomerulus. Water is reabsorbed from the filtrate during its transit through the proximal tubule, the descending loop of Henle, the distal convoluted tubule, and the collecting duct. Aquaporin-1 (AQP1) in the proximal tubule and the descending thin limb of Henle is responsible for about 90% of reabsorption (as estimated from mouse knockouts of AQP1). AQP1 is located on both the apical and basolateral surface of epithelial cells and thus transports water through the epithelium and back into the bloodstream. In the collecting duct epithelial cells have AQP2 on their apical surfaces and AQP3 and AQP4 on their basolateral surfaces to transport water across the epithelium. Vasopressin regulates renal water homeostasis via Aquaporins by regulating the permeability of the epithelium through activation of a signaling cascade leading to the phosphorylation of AQP2 and its translocation from intracellular vesicles to the apical membrane of collecting duct cells.
Here, three views of aquaporin-mediated transport have been annotated: a generic view of transport mediated by the various families of aquaporins independent of tissue type (Passive transport by Aquaporins), a view of the role of specific aquaporins in maintenance of renal water balance (Vasopressin regulates renal water homeostasis via Aquaporins), and a view of the role of specific aquaporins in glycerol transport from adipocytes to the liver (Transport of glycerol from adipocytes to the liver by Aquaporins).
Evidence (PubMed): 16650285, 20224213, 17222168, 19096770, 17961083, 15901243, 11773613, 15924268, 15340377, 15809071, 19448080, 16107722

Genes (sub-pathways included) (52): ADCY1, ADCY2, ADCY3, ADCY4, ADCY5, ADCY6, ADCY7, ADCY8, ADCY9, AQP1, AQP10, AQP11, AQP12A, AQP2, AQP3, AQP4, AQP5, AQP6, AQP7, AQP8, AQP9, AVP, AVPR2, GNAS, GNB1, GNB2, GNB3, GNB4, GNB5, GNG10, GNG11, GNG12, GNG13, GNG2, GNG3, GNG4, GNG5, GNG7, GNG8, GNGT1, GNGT2, MIP, MYO5B, PRKACA, PRKACB, PRKACG, PRKAR1A, PRKAR1B, PRKAR2A, PRKAR2B, RAB11A, RAB11FIP2